Pathway figure: Molecular activity of cannabidiol in the regulation of Nrf2 system interacting with NFKB pathway under oxidative stress
Paper: The molecular activity of cannabidiol in the regulation of Nrf2 system interacting with NF-κB pathway under oxidative stress. Sinemyiz Atalay Ekiner, et al. Redox Biol. 2022 Nov;57:102489. PMC9535304, F2
Possible Homo sapiens genes, matched automatically to the figure's text: KEAP1, BACH1, CUL3, RBX1, CUL1, MAF

Caption: Under homeostatic conditions regarding canonical pathway of Nrf2, Nrf2 is degraded via formation of the Nrf2-Keap1-Cul3-RBX1 complex and ubiquitination. Due to the stress-associated oxidative modification of Keap1, Nrf2 dissociates from the Keap1-Cul3-RBX1 complex and translocates to the nucleus. In the non-canonical pathway under homeostatic conditions, Nrf2 binds to β-TrCP via its phosphorylation mediated by GSK3. Following this, Nrf2 is ubiquitinated and degraded due to interaction between β-TrCP and Skp1-Cul1-Rbx1 ubiquitin ligase complex. Cannabidiol (CBD) can modulate the redox status of cells by interfering with canonical and non-canonical pathways of Nrf2 and altering the level of proteins and miRNAs participating in Nrf2 activity. (The black and blue dashed arrows are used for canonical and non-canonical pathways, respectively; the dark green or soft-green arrows are used for CBD-mediated increase or decrease in the level of proteins and miRNAs, respectively; the black or end-cut arrows are used for up-regulation and down-regulation of Nrf2 activity, respectively; Kelch-like ECH-associated protein 1, Keap1; Cullin-based E3 ligase (Cul3); RING-box protein 1 (RBX1); glycogen synthase kinase-3 (GSK3); beta-transducin repeats-containing protein (β-TrCP); Cullin 1 (Cul1); antioxidant response element (ARE); protein kinase B (Akt); mitogen-activated protein kinases (MAPKs); c-Jun N-terminal kinase, JNK; extracellular response kinase, ERK; B-cell lymphoma 2, Bcl-2; CREB-binding protein (CBP); sirtuin1 (SIRT1); micro-RNA, miRNAs/miR). (For interpretation of the references to color in this figure legend, the reader is referred to the Web version of this article.)
